LMP1 in the carcinogenesis of nasopharyngeal carcinomas
Epstein–Barr Virus-Associated Malignancies: Roles of Viral Oncoproteins in Carcinogenesis. Ahmed El-Sharkawy, et al. Front Oncol. 2018;8:265. PMC6082928, Figure 3

Molecular interactions and signaling pathways engaged by LMP1 in the carcinogenesis of nasopharyngeal carcinomas (NPCs). LMP1 C-terminal activation region 1 (CTAR1) regulates NIK/IKKs activation and then phosphorylates IκBα, thus activating NF-κB through TNFR-associated factor (TRAF)1, TRAF2, and TRAF3; while CTAR2 activates NF-κB through tumor necrosis factor receptor-associated death domain (TRADD) and TRAF2. Active NF-κB induces the cell immortalization via the upregulation of the telomerase activity through the translocation of hTERT protein bound to NF-κB, blocks the cell apoptosis via the upregulation of the survivin activity, and promotes the cell proliferation via regulating survivin, CyclinD1, CyclinE and EGFR signaling, etc. Also, LMP1 can increase the serine phosphorylation level of Annexin A2 by activating the PKC signaling pathway, which can promote the cell proliferation. LMP1 CTAR2 triggers AP-1 signaling cascade by activating ERK, P38, and the c-Jun N-terminal kinases (JNKs), members of the stress-activated group of MAP kinases, via the binding with TRADD/TRAF2 complex. Active AP-1 upregulates the expression of MMP9 and mediates invasion and metastasis of NPC cells. LMP1 CTAR3 between CTAR1 and CTAR2 triggers the Janus kinase (JAK3)/signal transducers and activators of transcription (STAT) signaling pathway, which can enhance VEGF transcription and expression, thereby promoting invasion and metastasis of NPC cells ().

Possible Homo sapiens genes, matched automatically to the figure's text: IK, JAK3, STAT3, EGFR, ATM
